Heparan-alpha-glucosaminide N-acetyltransferase (gene HGSNAT, UniProt Q68CP4, HMDBP11782, locus 8p11.1); also called Transmembrane protein 76

Organism: Homo sapiens
EC: 2.3.1.78
Specific function: Lysosomal acetyltransferase that acetylates the non-reducing terminal alpha-glucosamine residue of intralysosomal heparin or heparan sulfate, converting it into a substrate for luminal alpha-N-acetyl glucosaminidase.
Domains: DUF1624 (PF07786)

Reactions:
Acetyl-CoA+heparan sulfate alpha-D-glucosaminide = Coenzyme A+heparan sulfate N-acetyl-alpha-D-glucosaminide (experimental data)
reaction R07815 (experimental data)

Pathways:
Glycosaminoglycan degradation (map00531); Lysosome (map04142)

Associated metabolites:
Acetyl-CoA; heparan sulfate alpha-D-glucosaminide; Coenzyme A

Gene Ontology:
Biological process: small molecule metabolic process; protein oligomerization; lysosomal transport; glycosaminoglycan catabolic process; carbohydrate metabolic process
Cellular component: integral to membrane; lysosomal membrane
Molecular function: transferase activity, transferring acyl groups; heparan-alpha-glucosaminide N-acetyltransferase activity